Ligand: Cyclic AMP
Organism: Mus musculus

Receptors in cell-cell communication lists:
1. Cnga3 (Cyclic nucleotide-gated channel alpha-3): listed by MEBOCOST; metabolite channel